MNXR185492: reaction in the MetaNetX namespace

Reaction: Reduced flavin + 30-hydroxy-11-oxo-beta-amyrin + O2 = Flavin + glycyrrhetaldehyde + 2 H2O
Not balanced or not checked.
Compounds:
- Reduced flavin (MNXM728242; seedM:cpd21035), C12H11N4O2*, charge 0, SMILES [*]N1C2=CC(C)=C(C)C=C2NC2C(=O)NC(=O)N=C21
- 30-hydroxy-11-oxo-beta-amyrin (MNXM734949; metacycM:CPD-13670), C30H48O3, charge 0, SMILES CC1(C)C2CC[C@]3(C)C(C(=O)C=C4C5C[C@@](C)(CO)CC[C@]5(C)CC[C@]43C)[C@@]2(C)CC[C@@H]1O
- O2 (MNXM735438; chebi:15379), O2, charge 0, SMILES O=O
- Flavin (MNXM729101; seedM:cpd11630), C12H9N4O2*, charge 0, SMILES [*]N1C2=CC(C)=C(C)C=C2N=C2C(=O)NC(=O)N=C21
- glycyrrhetaldehyde (MNXM741709; metacycM:CPD-14485), C30H46O3, charge 0, SMILES CC1(C)C2CC[C@]3(C)C(C(=O)C=C4[C@@H]5C[C@@](C)(C=O)CC[C@]5(C)CC[C@]43C)[C@@]2(C)CC[C@@H]1O
- H2O (WATER; mnx:WATER), H2O, charge 0, SMILES [H]O[H]

The same reaction in each source database:
- ModelSEED rxn44026: O2 + Reduced flavin + 30-hydroxy-11-oxo-beta-amyrin = 2 H2O + H+ + Flavin + glycyrrhetaldehyde
